cucurbitacin Delta23-reductase
EC 1.3.1.5
Class: Oxidoreductases > Acting on the CH-CH group of donors > With NAD+ or NADP+ as acceptor
Systematic name: 23,24-dihydrocucurbitacin:NAD(P)+ Delta23-oxidoreductase
Also called: NAD(P)H: cucurbitacin B Delta23-oxidoreductase

[Reaction]
23,24-dihydrocucurbitacin B + NAD(P)+ = cucurbitacin B + NAD(P)H + H+

[Reactions in KEGG]
23,24-Dihydrocucurbitacin B + NAD+ <=> Cucurbitacin B + NADH + H+ (R03763)
23,24-Dihydrocucurbitacin B + NADP+ <=> Cucurbitacin B + NADPH + H+ (R03764)

[Substrates]
23,24-dihydrocucurbitacin B; NAD+; NADP+

[Products]
cucurbitacin B; NADH; NADPH; H+

[Comment]
Requires Mn2+. Fe2+ or Zn2+ can replace Mn2+ to some extent.

[History]
EC 1.3.1.5 created 1965, modified 2011

[References]
Schabort JC and Potgieter DJ. Cucurbitacin B delta 23-reductase from Cucurbita maxima. II. Cofactor requirements, enzyme kinetics, substrate specificity and other characteristics. Biochim Biophys Acta 151:47-53 (1968) PMID:4384331
Schabort JC et al. Cucurbitacin B delta 23-reductase from Cucurbita maxima. I. Assay methods, isolation and purification. Biochim Biophys Acta 151:33-46 (1968) PMID:5640163
